Molecular Modeling in the Age of Clinical Genomics, The Enterprise of the Next Generation
Molecular Modeling in the Age of Clinical Genomics, The Enterprise of the Next Generation. JW Prokop, et al. J Mol Model. ;23(3):75-75. PMC5529140, F1

Following Caspase 3 (green) activation by initiator caspase proteins, Caspase 3 is inhibited by the binding of XIAP (gray). SMAC (red), also known as Diablo, is released from the mitochondria as a result of apoptotic signaling, which then displaces XIAP-Caspase 3 interaction allowing for induction of apoptosis. In addition to Caspase regulation, XIAP is known to interact and regulate RIPK2 (cyan) in the NOD pathway of bacterial activation.
